Compound: 17-(4-Hydroxyphenyl)heptadecanoate
KEGG compound C21446

## Properties
* Formula: C23H38O3
* Exact mass: 362.2821
* Mol weight: 362.55

## Reactions
* ATP + 17-(4-Hydroxyphenyl)heptadecanoate <=> Diphosphate + 17-(4-Hydroxyphenyl)heptadecanoyl adenylate (R11537, EC 6.2.1.51)
* ATP + 17-(4-Hydroxyphenyl)heptadecanoate + Acyl-carrier protein <=> AMP + Diphosphate + 17-(4-Hydroxyphenyl)heptadecanoyl-[acp] (R11922, EC 6.2.1.51)

## Cross-references
* PubChem: 329728069
